Candidate Homo sapiens genes, from OCR of the figure and alias matching: CCNA2, CDC25A, CDK2, TP53, CCNA1

Caption: Model for the growth regulatory pathway activated by the E2 protein. See text for details.
Paper: Repression of human papillomavirus oncogenes in HeLa cervical  carcinoma cells causes the orderly reactivation of dormant  tumor suppressor pathways. Edward C. Goodwin, et al. Proc Natl Acad Sci U S A. 2000 Nov 7;97(23):12513-12518. PMC18795, F6
Pathway figure: Model for the growth regulatory pathway activated by the E2 protein
